Organism: Homo sapiens

Receptors in cell-cell communication lists:
CTLA4 (Cytotoxic T-lymphocyte protein 4): listed by NicheNet v2

Ligand: FAM200A